Possible Homo sapiens genes, matched automatically to the figure's text: PLCB2, PPP1R12A, PLCE1, PLCD3, MAPK10, PLCG2, MAPK3, MAPK9, PLCG1, MAPK1, PLCD1, MAPK8, PLCB3, PLCB1, PLCD4, PLCZ1, PLCB4

Caption: The putative cellular signaling pathways responsible for the lipid emulsion (LE)-mediated inhibition of toxic-dose bupivacaine-induced vasodilation during sodium orthovanadate (Na3VO4)-induced contraction in isolated endothelium-denuded rat aortae. PLC γ-1: phospholipase C γ-1, JNK: c-Jun NH2-terminal kinase, ERK: extracellular signal-regulated kinase, MYPT1: myosin phosphatase target subunit 1; MLCP: myosin light chain phosphatase; MLC20: 20-kDa regulatory light chain of myosin. +: stimulation; −: inhibition; Solid line: stimulation pathway; Dotted line: inhibitory pathway.
Paper: A Lipid Emulsion Reverses Toxic-Dose Bupivacaine-Induced Vasodilation during Tyrosine Phosphorylation-Evoked Contraction in Isolated Rat Aortae. Seong-Ho Ok, et al. Int J Mol Sci. 2017 Feb;18(2):394. PMC5343929, F8
Pathway figure: Putative cellular signaling pathways responsible for the lipid emulsion (LE)-mediated inhibition of toxic-dose bupivacaine-induced vasodilation during sodium orthovanadate (Na3VO4)-induced contraction in isolated endothelium-denuded rat aortae
